Organism: Homo sapiens

Regulation collected from pathway and interaction resources:
CHEK2 (Serine/threonine-protein kinase Chk2) acts on [this gene product] [HINT, HPRD, PhosphoPoint, SPIKE; PMID 11073977, 11741546, 16189514]
CSNK2A1 (Casein kinase II subunit alpha) activates [this gene product] [PhosphoSite, SIGNOR; PMID 29850896, 31114910]
DCLRE1B (5' exonuclease Apollo) activates [this gene product] [SPIKE; PMID 18469862]
RAD54L (DNA repair and recombination protein RAD54-like) activates [this gene product] [SPIKE; PMID 19017809]
Signalling regulators without a cited paper, each activates [this gene product]: ATRX, BLM [Wang]
AR (Androgen receptor) regulates transcription of [this gene product] [HTRIdb; PMID 20610535]
FOXP3 (Forkhead box protein P3) regulates transcription of [this gene product] [HTRIdb; PMID 20554955]
NR1I2 (Nuclear receptor subfamily 1 group I member 2) induces transcription of [this gene product] [HTRI, HTRIdb, DoRothEA confidence D; PMID 19129222]
Phosphorylation at Ser87 by CSNK2A1 [PhosphoSite, SIGNOR; PMID 29850896]
Binding partners, no direction known: EME1 [BioGRID, DIP, HINT, HPRD, IntAct, Lit-BM-17, SPIKE; PMID 12721304, 18413719, 21962513, 29738624, 19017809, 12686547, 14617801, 17289582, 19596236, 24733841, 25319828, 28575661, 33961781, 19363487, 25224045, 16189514, 18469862]; SLX4 [BioGRID, HINT, HPRD, HuRI, IntAct, Lit-BM-17; PMID 29850896, 19595721, 19596235, 19596236, 24012755, 25224045, 29892012, 32296183, 21240275, 22902628, 23093618, 23994477, 25533185]

Intercellular roles and location: intracellular

Target: MUS81
Identifier: Q96NY9
Protein name: Structure-specific endonuclease subunit MUS81